Possible Homo sapiens genes, matched automatically to the figure's text: FGF5, FGF21, FGF2, FREM1, SFRP2, FREM2, COL1A2, COL1A1, NOTUM, SHH, KRTAP11-1, PTCH2, KRT40, WNT11, FOXN1, DLX3, HOXC13, KRT35, FZD10, KRT32, WIF1, LEF1

Caption: Hypothesis of the regulatory pattern of exogenous melatonin on the hair follicle anagen phase in Inner Mongolia cashmere goats. Solid arrows represent the normal hair follicle growth cycle, transitioning from the anagen phase to the catagen phase and then to the telogen phase. Dashed arrows (M) indicate the secondary shedding process influenced by melatonin, which may accelerate or alter this cycle. Nodes represent differentially expressed genes in the anagen phase, with bar plots displaying the average log₂FoldChange from DESeq2 analysis for the S1, S2, and S3 stages. Red and light red bars indicate differentially upregulated genes at the respective stages, blue bars indicate differential downregulation, and gray bars indicate no differential expression at the corresponding stage. Connections between nodes represent gene interactions based on the STRING database, with line thickness reflecting confidence levels (minimum required interaction score: 0.700). Clusters are highlighted by colored circles: pink (hair follicle and epithelial tissue development), purple (WNT signaling pathway), green (skin morphogenesis), blue (ECM receptor interactions), and gray (second shell interactors)
Paper: Integrated transcriptomic and proteomic analysis reveals molecular mechanisms of melatonin-regulated hair follicle growth in cashmere goats and comparative insights across goat breeds. Luyao Xie, et al. BMC Genomics. 2025;26(NA). PMC12717696, F5
Pathway figure: Hypothesis of the regulatory pattern of exogenous melatonin on the hair follicle anagen phase in Inner Mongolia cashmere goats
